BIM 23197
Type: peptide

Targets:
1. SST2 receptor [SSTR2] (agonist, full agonist; pIC50 9.7; human; PMID 9045884)
2. SST3 receptor [SSTR3] (agonist, full agonist; pIC50 7.6; human; PMID 9045884)
3. SST5 receptor [SSTR5] (agonist, full agonist; pIC50 8.0; human; PMID 9045884)